ADAMTS1 protein (gene ADAMTS1, UniProt A7MB07, BMDBP01398)

Organism: Bos taurus
Type: enzyme
General function: Involved in heparin binding

Associated metabolites
Zinc; Heparin